Reaction: H2O + Thiohydantoin <-> 2-(Carbamothioylamino)acetic acid (SABIO-RK)

Blastobacter sp.: maleimide hydrolase (EC 3.5.2.16).
  - H2O + Thiohydantoin => 2-(Carbamothioylamino)acetic acid; rate law Michaelis-Menten; pH 7.5, 30 °C; Vmax 0.002167 mol s^-1 g^-1, Vmax/Km(Thiohydantoin) 0.09667 l g^-1 s^-1, concentration(Thiohydantoin) 0 to 0.02 M, Km(Thiohydantoin) 0.023 M